Pathway figure: Case report of the sustained and rapid response of bevacizumab in a TP53-positive breast cancer and liver metastatic patient through personalized medicine
Paper: A case report of the sustained and rapid response of bevacizumab in a TP53-positive breast cancer and liver metastatic patient through personalized medicine. Mohammad Reza Eskandarion, et al. Front Oncol. 2022;12:940678. PMC9479335, F5
Possible Homo sapiens genes, matched automatically to the figure's text: PTEN, MDM2, MTOR

Caption: Schematic diagram of the signaling pathway from breast cancer to liver metastasis. TP53 protein is one of the important targets in the cancer signaling pathway and is involved in cell-cycle control, apoptosis, and angiogenesis. Bevacizumab is a VEGF-A monoclonal antibody against circulating VEGF and can inhibit tumor angiogenesis. This figure is created by Biorender.com.
